Curated chemical-gene interactions, Comparative Toxicogenomics Database
Organism: Sus scrofa

The compound metabolite results in increased expression of protein:
- HSPA5 (PMID 17416481)

Interactions in context:
- the compound inhibits the reaction [Hydrogen Peroxide results in decreased activity of ALDH7A1 protein] (PMID 21296058)
- the compound inhibits the reaction [Cadmium Chloride results in decreased activity of IDH2 protein] (PMID 16785314)
- the compound inhibits the reaction [Cadmium results in decreased activity of IDH2 protein] (PMID 16785314)

Compound: Dithiothreitol (MeSH D004229)
